Relations of Homo sapiens WNK3 in HumanCyc, through Pathway Commons
These relations were computed from reaction records, so a cited paper may support only one of the underlying steps.

WNK3 catalyses a step that follows the step catalysed by OGA [PMID 11788610].